atromentin synthase
KEGG ortholog K28347
Symbol: atrA, greA, invA1_2_5
EC: 6.4.1.10

Reactions catalysed:
2 ATP + 2 3-(4-Hydroxyphenyl)pyruvate <=> 2 AMP + 2 Diphosphate + Atromentin (R13505)
ATP + 3-(4-Hydroxyphenyl)pyruvate + 3-(4-Hydroxyphenyl)pyruvoyl-[pcp] <=> AMP + Diphosphate + Atromentin + Peptidyl-carrier protein (R13507)

Pathways:
Tyrosine metabolism (map00350)

Functional classification:
Enzymes > 6. Ligases > 6.4  Forming carbon-carbon bonds > 6.4.1  Ligases that form carbon-carbon bonds (only sub-subclass identified to date) > 6.4.1.10  atromentin synthase

Cross-references:
COG: COG0318

References:
Schneider P et al. Characterization of the atromentin biosynthesis genes and enzymes in the homobasidiomycete Tapinella panuoides. Fungal Genet Biol 45:1487-96 (2008) doi:10.1016/j.fgb.2008.08.009
Wackler B et al. Characterization of the Suillus grevillei quinone synthetase GreA supports a nonribosomal code for aromatic alpha-keto acids. Chembiochem 13:1798-804 (2012) doi:10.1002/cbic.201200187
Braesel J et al. Three Redundant Synthetases Secure Redox-Active Pigment Production in the Basidiomycete Paxillus involutus. Chem Biol 22:1325-34 (2015) doi:10.1016/j.chembiol.2015.08.016
